Organism: Salmonella heidelberg (strain SL476)

Sub-pathway: dTMP from thymine
Step 1 of 2: Thymidine phosphorylase, gene deoA (SeHA_C4976), UniProt B4TH00, EC 2.4.2.4
  thymidine + phosphate = 2-deoxy-alpha-D-ribose 1-phosphate + thymine [RHEA:16037]
  Function: The enzymes which catalyze the reversible phosphorolysis of pyrimidine nucleosides are involved in the degradation of these compounds and in their utilization as carbon and energy sources, or in the rescue of pyrimidine bases for nucleotide synthesis.
  Evidence for the pathway: by sequence model

Pathway: dTMP biosynthesis via salvage pathway (pyrimidine metabolism) in Salmonella heidelberg (strain SL476).
